A lipid-related gene of Mus musculus (LIPID MAPS Proteome Database).

EC Number: 1.1.1.-
Function: Active toward androgens, estrogens, and xenobiotic substrates. Also exhibits low 20 alpha-HSD activity. Shows a- stereospecificity in hydrogen transfer between cofactors and substrates (A-specific). Preferentially catalyzes the reduction of 4-androstenedione, 5-alpha-androstane-3,17-dione, androsterone and dehydroepiandrosterone to testosterone, dihydrotestosterone, 5- alpha-androstane-3-alpha,17-beta-diol and 5-androstene-3-beta,17- beta-diol, respectively. {ECO:0000269 PubMed:10500239}.
Ptm: Three forms are detected, probably due to post-translational modifications.
Similarity: Belongs to the aldo/keto reductase family. {ECO:0000305}.
Subunit: Monomer.
Tissue Specificity: Mainly found in liver. Also expressed weakly in kidney. {ECO:0000269 PubMed:10500239}.
BioCyc pathways: biosynthesis of prostaglandins
Reactome pathways: Synthesis of bile acids and bile salts via 24-hydroxycholesterol; Synthesis of bile acids and bile salts via 27-hydroxycholesterol; Synthesis of bile acids and bile salts via 7alpha-hydroxycholesterol
GO function: aldo-keto reductase (NADP) activity (IDA); estradiol 17-beta-dehydrogenase activity (IDA)
GO process: steroid biosynthetic process (IDA); steroid metabolic process (IDA)
Domains: Aldo/keto reductase; Aldo/keto reductase subgroup; Aldo/keto reductase, conserved site; NADP-dependent oxidoreductase domain

This is Akr1c6, aldo-keto reductase family 1, member C6 (Mus musculus).